Organism: Mus musculus

Receptors in cell-cell communication lists:
Cxcr2 (C-X-C chemokine receptor type 2): listed by Cain 2020, LIANA mouse consensus, OmniPath ligrecextra; PMID 19435808, 21876773
Cxcr1 (C-X-C chemokine receptor type 1): listed by OmniPath ligrecextra; PMID 19435808, 21876773
Itga4 (Integrin alpha-4): listed by CellTalkDB; PMID 28320969

Ligand: Vasp
Protein name: Vasodilator-stimulated phosphoprotein